Reaction: H2O + 1,2-Diacyl-sn-glycerol <-> Fatty acid + 2-Acylglycerol (SABIO-RK)
KEGG Reaction: R02688